Lignin, the Lignification Process, and Advanced, Lignin-Based Materials
Lignin, the Lignification Process, and Advanced, Lignin-Based Materials. Maria Balk, et al. Int J Mol Sci. 2023 Jul;24(14):11668. PMC10380785, F3

The phenylpropanoid pathway leads to the biosynthesis of both canonical (no background) and non-canonical monolignols (light yellow background), while other non-canonical monolignols are produced through different but connected pathways (pink background). Phenylalanine (Phe) is sequentially converted to p-coumaryl alcohol (H unit) by phenylalanine ammonia-lyase (PAL), cinnamate 4-hydroxylase (C4H), 4-coumarate:CoA ligase (4CL), cinnamoyl-CoA reductase (CCR), and cinnamyl alcohol dehydrogenase (CAD). p-coumaric acid (red circle) is the ‘hinge’ of all these biosynthetic paths, since not only it is the precursor of p-coumaryl alcohol, but directly (via p-coumarate 3-hydroxylase, C3H) or through p-coumaryl-CoA (the so-called shikimate shunt (blurred red arrow). Enzymes involved: p-hydroxycinnamoyl-CoA:quinate/shikimate (HCT), p-coumaroyl shikimate 3-hydrolase (C3′H), and caffeoyl shikimate esterase (CSE)) also lead to the production of caffeic acid and then to that of all non-canonical phenylpropanoid monolignols. There, multiple and redundant pathways lead to coniferyl (G unit) and sinapyl alcohols (S unit) and involve caffeic acid O-methyltransferase (COMT), caffeoyl-CoA O-methyltransferase (CCoAOMT), and ferulate 5-hydroxylase (F5H). Please note that among the non-canonical, phenylpropanoid-derived monolignols here we consider also compounds absent in , such as ferulic acid (used in the formation of polysaccharide-lignin complexes, see later) or dihydroconiferyl alcohol, which is present in the lignin of CAD-deficient trees []. PMT: p-coumaroyl-CoA monolignol transferase (PMT). FMT: feruloyl-CoA with feruloyl-CoA monolignol transferase. For the non-phenylpropanoid pathway, hydroxystilbenes are produced through stilbene synthase (STS), and flavonoids are produced through chalcone synthase (CHS), whereas hydroxycinnamoyl-CoA:tyramine N-hydroxycinnamoyltransferase (THT) and hydroxycinnamoyl-CoA:putrescine hydroxycinnamoyltransferase (PHT), respectively, mediate the biosynthesis of diferuloylputrescine and of feruloyltyramine.

Automatic matches of the figure's words to Homo sapiens gene names (unchecked): STS, CAD, COMT
